Organism: Leptospira interrogans serogroup Icterohaemorrhagiae serovar copenhageni (strain Fiocruz L1-130)

Member: Apolipoprotein N-acyltransferase 1, gene lnt1 (LIC_12556), UniProt Q72PB6, EC 2.3.1.269
  N-terminal S-1,2-diacyl-sn-glyceryl-L-cysteinyl-[lipoprotein] + a glycerophospholipid = N-acyl-S-1,2-diacyl-sn-glyceryl-L-cysteinyl-[lipoprotein] + a 2-acyl-sn-glycero-3-phospholipid + H(+) [RHEA:48228]
  Location: Cell inner membrane; Multi-pass membrane protein
  Function: Catalyzes the phospholipid dependent N-acylation of the N-terminal cysteine of apolipoprotein, the last step in lipoprotein maturation.
  Evidence for the pathway: by sequence model
Member: Apolipoprotein N-acyltransferase 2, gene lnt2 (LIC_13250), UniProt Q72MD8, EC 2.3.1.269
  N-terminal S-1,2-diacyl-sn-glyceryl-L-cysteinyl-[lipoprotein] + a glycerophospholipid = N-acyl-S-1,2-diacyl-sn-glyceryl-L-cysteinyl-[lipoprotein] + a 2-acyl-sn-glycero-3-phospholipid + H(+) [RHEA:48228]
  Location: Cell inner membrane; Multi-pass membrane protein
  Function: Catalyzes the phospholipid dependent N-acylation of the N-terminal cysteine of apolipoprotein, the last step in lipoprotein maturation.
  Evidence for the pathway: by sequence model

Pathway: lipoprotein biosynthesis (N-acyl transfer) (protein modification) in Leptospira interrogans serogroup Icterohaemorrhagiae serovar copenhageni (strain Fiocruz L1-130).
